Regulon: BioQ regulon
Species: Propionibacterium acnes KPA171202
Database: RegPrecise 3
Biological process: Biotin biosynthesis
Effector: Biotin
Regulator family: TetR
Regulator locus tag: PPA1406
Regulog: BioQ - Frankineae/Propionibacterineae/Pseudonocardiaceae
Regulator type: Transcription factor
Regulation mode: repressor
Size: 8 genes in 5 operons
Method: comparative genomics reconstruction; positions are relative to the first gene's start codon

Regulated operons:
- bioA-bioD. Site: CCTGAACACTGTTCAAG at -121 (score 5.9). Genes: bioA (PPA0967): Adenosylmethionine-8-amino-7-oxononanoate aminotransferase (EC 2.6.1.62); bioD (PPA0968): Dethiobiotin synthetase (EC 6.3.3.3).
- bioY-bioM-bioN. Site: ACTGAACGGTGTTCAAT at -75 (score 5.6). Genes: bioY (PPA1400): Substrate-specific component BioY of biotin ECF transporter; bioM (PPA1399): ATPase component BioM of energizing module of biotin ECF transporter; bioN (PPA1398): Transmembrane component BioN of energizing module of biotin ECF transporter.
- bioB. Sites: ATTGAATCCCGTTCAAT at 9 (score 4.6); CCTGAACGGCGTTCAGG at 26 (score 6.3). Genes: bioB (PPA1407): Biotin synthase (EC 2.8.1.6).
- bioWF. Site: ATTGAATGGTGTTCAAT at -50 (score 5.1). Genes: bioWF (PPA1866): Pimeloyl-CoA synthase (EC 6.2.1.14) / 8-amino-7-oxononanoate synthase (EC 2.3.1.47).
- bioQ. Site: CCTGAACGCCGTTCAGG at -55 (score 6.3). Genes: bioQ (PPA1406): Biotin repressor, TetR family.
